A KEGG ortholog group

Pathways
  MicroRNAs in cancer (map05206)

Functional classification
  KEGG Orthology (KO) > Brite Hierarchies > Protein families: signaling and cellular processes > Exosome
  KEGG Orthology (KO) > Brite Hierarchies > RNA family > Non-coding RNAs
  Exosome > Exosomal RNA > Exosomal RNA of haemopoietic cells
  Exosome > Exosomal RNA > Exosomal RNA of ovarian cancer cells
  Non-coding RNAs > Other eukaryotic RNA > Micro RNA

Name of this ortholog: microRNA 103
KEGG ortholog K16989
Symbol: MIR103

Genes in model organisms
  Homo sapiens (human): MIR103B1, MIR103B2, MIR103A1, MIR103A2, MIR107
  Mus musculus (house mouse): Mir103-1, Mir103-2, Mir107
  Rattus norvegicus (rat): Mir103a2, Mir103a1
  Danio rerio (zebrafish): dre-mir-103

References
  Finnerty JR et al. The miR-15/107 group of microRNA genes: evolutionary biology, cellular functions, and roles in human diseases. J Mol Biol 402:491-509 (2010) doi:10.1016/j.jmb.2010.07.051
  Kfir-Erenfeld S et al. miR-103 inhibits proliferation and sensitizes hemopoietic tumor cells for glucocorticoid-induced apoptosis. Oncotarget 8:472-489 (2017) doi:10.18632/oncotarget.13447
